Ro 41-1049
Rattus norvegicus, Comparative Toxicogenomics Database, MeSH C063456

Ro 41-1049 results in decreased activity of protein:
- Maoa (PMID 12818349)
